Complex: GNAQ-RARA complex
Species: Homo sapiens
Database: CORUM
Description: It was shown that membrane-associated RARA (RAR alpha) forms complexes with GNAQ (Guanine nucleotide-binding protein G(q) subunit alpha) to generate rapid p38MAPkinase activation in response to retinoic acid. Retinoic acid induces the rapid activation of the p38MAPK/MSK1 pathway. The efficiency of the interaction increased markedly after addition of retinoic acid.
Synonyms: GNAQ-NR1B1 complex
Functions: plasma membrane; cellular response to hormone stimulus; cellular response to retinoic acid; regulation of p38MAPK cascade
Disease: In retinoic acid-resistant breast cancer cells characterized by aberrant receptor tyrosine kinase expression and/or activity, the formation of GNAQ-RARA complexes is suppressed.
Drugs: Using proximity ligation assays in MCF7 cells, it was shown that tretinoin (all-trans retinoic acid; atRA) induces formation of the GNAQ-RARA complex (PMID: 22056876).
Cell line: MCF7 cells
Purification: coimmunoprecipitation; cosedimentation through density gradient; fluorescence microscopy
Reference: PMID 22056876

Subunits (2):
- GNAQ (G protein subunit alpha q): Guanine nucleotide-binding protein G(q) subunit alpha
- RARA (retinoic acid receptor alpha): Retinoic acid receptor alpha
